map9 (ZFIN:ZDB-GENE-080225-36)
Organism: Danio rerio
Type: Gene Ontology causal activity model

Annotated activities:
- map9 acts causally upstream of or within epiboly involved in gastrulation with mouth forming second [PMID 24553125]
- map9 acts causally upstream of or within mitotic cell cycle [PMID 24553125]
Other statements:
- map9 (located in centrosome) [PMID 24553125]
- map9 (located in microtubule) [PMID 24553125]
- map9 (located in mitotic spindle) [PMID 24553125]